MNXR201879: reaction in the MetaNetX namespace

Reaction: L-thyroxine sulfate [side 1] = L-thyroxine sulfate [side 2]
Mass and charge balanced. Transport between compartments.
Compounds:
- L-thyroxine sulfate (MNXM737745; chebi:176512), C15H10I4NO7S, charge -1, SMILES [NH3+][C@@H](CC1=CC(I)=C(OC2=CC(I)=C(OS(=O)(=O)[O-])C(I)=C2)C(I)=C1)C(=O)[O-]

The same reaction in each source database:
- Rhea 73311: L-thyroxine sulfate(out) = L-thyroxine sulfate(in)
